Organism: Serratia proteamaculans (strain 568)

Member: Thymidylate synthase, gene thyA (Spro_3821), UniProt A8GIH7, EC 2.1.1.45
  dUMP + (6R)-5,10-methylene-5,6,7,8-tetrahydrofolate = 7,8-dihydrofolate + dTMP [RHEA:12104]
  Location: Cytoplasm
  Evidence for the pathway: by sequence model

Pathway: dTTP biosynthesis (pyrimidine metabolism) in Serratia proteamaculans (strain 568).
